EC 2.3.1.233: 1,3,6,8-tetrahydroxynaphthalene synthase

Reaction catalysed:
- 5 malonyl-CoA + 5 H(+) = naphthalene-1,3,6,8-tetrol + 5 CO2 + 5 CoA + H2O
Other names: THNS
Comments:
- Isolated from the fungus Colletotrichum lagenarium, and the bacteria Streptomyces coelicolor and Streptomyces peucetius.
- It only uses malonyl-CoA, without invovement of acetyl-CoA.
Class: Transferases (EC 2.-.-.-) > Acyltransferases (EC 2.3.-.-) > Transferring groups other than amino-acyl groups (EC 2.3.1.-)
Rhea reactions: 5 malonyl-CoA + 5 H(+) = naphthalene-1,3,6,8-tetrol + 5 CO2 + 5 CoA + H2O (RHEA:41524)
Pathways recorded on its proteins:
- Pigment biosynthesis; melanin biosynthesis (3)

Swiss-Prot proteins (3 in 3 organisms):
- Streptomyces coelicolor (strain ATCC BAA-471 / A3(2) / M145): SCO1206 (Q9FCA7)
- Streptomyces griseus: rppA (Q54240)
- Streptomyces peucetius subsp. caesius: rppA (B0FYK7)
